ZNF436 (zinc finger protein 436)
Homo sapiens, CollecTRI2

Regulator class: DNA-binding transcription factor
Content: signed links from curated resources and from text mining of abstracts (ExTRI2); counts in brackets are statements of an increase or a decrease

Activated targets (4):
- BCL10 (BCL10 immune signaling adaptor): ExTRI2; PMID 31178130
- IL4 (interleukin 4): ExTRI2; PMID 1532661
- MGA (MAX dimerization protein MGA): ExTRI2; PMID 11952907
- MYOM2 (myomesin 2): ExTRI2; PMID 11952907

Repressed targets (4):
- ID2 (inhibitor of DNA binding 2): ExTRI2; PMID 34482420
- DUT (deoxyuridine triphosphatase): ExTRI2; PMID 3027979
- HBE1 (hemoglobin subunit epsilon 1): ExTRI2; PMID 28154185
- ID4 (inhibitor of DNA binding 4): ExTRI2; PMID 34482420

Targets with no sign in the literature, given a positive sign by the database's default rules (8):
- EPO (erythropoietin): ExTRI2; PMID 9236155
- FGF4 (fibroblast growth factor 4): ExTRI2; PMID 19531481
- GLA (galactosidase alpha): ExTRI2; PMID 9628349
- HMGA2 (high mobility group AT-hook 2): ExTRI2; PMID 27083540
- HMGB1 (high mobility group box 1): ExTRI2; PMID 22314397, 23840500
- ORC4 (origin recognition complex subunit 4): ExTRI2; PMID 34977916
- SLC2A4 (solute carrier family 2 member 4): ExTRI2; PMID 10825161
- SOX9 (SRY-box transcription factor 9): ExTRI2; PMID 16881057
